SHE9 (SGD:S000002801)
Organism: Saccharomyces cerevisiae S288C
Type: Gene Ontology causal activity model

Annotated activities:
- SHE9 has no recorded molecular function [GO_REF:0000015]
- SHE9 acts in mitochondrion organization [PMID 11907266]
- SHE9 acts in inner mitochondrial membrane organization [PMID 12591915]
Other statements:
- SHE9 (located in mitochondrial inner membrane) [PMID 12591915]
- SHE9 (located in mitochondrion) [PMID 24769239]